Type: protein
Organism: Homo sapiens

Targets:
1. [this protein] up-regulates the quantity of alpha-D-glucose 1-phosphate(2-) (small molecule) by chemical modification. PMID 3346228
2. [this protein] up-regulates the quantity of α-D-glucose (small molecule) by chemical modification. PMID 3346228
3. [this protein] down-regulates the quantity of glycogen (small molecule) by chemical modification. PMID 3346228

Regulator: PYGB
Identifier: P11216
Protein name: Glycogen phosphorylase, brain form